Reactions and enzymes of one metabolic pathway
- L-lactate dehydrogenase (EC 1.1.1.27) [Homo sapiens LDHAL6A, LDHAL6B, LDHA, LDHB, LDHC; Mus musculus Ldha, Ldhb, Ldhc; Bacillus subtilis subsp. subtilis str. 168 ldh]; D-lactate dehydrogenase (EC 1.1.1.28) [Escherichia coli K-12 ldhA]; D-2-hydroxyacid dehydrogenase (NAD+) (EC 1.1.1.345): (R)-lactate + NAD+ = pyruvate + NADH + H+
   note: natural substrates
   ids: KEGG R00704; MetaCyc DLACTDEHYDROGNAD-RXN; SABIO-RK 155; BRENDA BR29291
- D-alanine-(R)-lactate ligase (EC 6.1.2.1); D-Alanine-D-alanine ligase (EC 6.3.2.4) [Escherichia coli K-12 ddlA, ddlB; Bacillus subtilis subsp. subtilis str. 168 ddl]: D-alanine + (R)-lactate + ATP = D-alanyl-(R)-lactate + ADP + phosphate
   note: natural substrates
   ids: MetaCyc RXN-11298; SABIO-RK 9613; BRENDA BR49562
- D-stereospecific aminopeptidase (EC 3.4.11.19); non-stereospecific dipeptidase (EC 3.4.13.17); membrane dipeptidase (EC 3.4.13.19) [Homo sapiens DPEP1, DPEP2; Mus musculus Dpep1, Dpep2]; D-Ala-D-Ala dipeptidase (EC 3.4.13.22) [Escherichia coli K-12 ddpX]; serine-type D-Ala-D-Ala carboxypeptidase (EC 3.4.16.4) [Escherichia coli K-12 dacA, dacB, dacC, dacD, ftsI, mrdA, mrcA, mrcB, yfeW; Bacillus subtilis subsp. subtilis str. 168 dacA, dacB, dacC, dacF, pbpA, pbpB, ponA, pbpC, pbpD, pbpF, pbpG, pbpH]: D-Ala-D-Ala + H2O = 2 D-Ala
   note: natural substrates
   ids: KEGG R07651; MetaCyc 3.4.13.22-RXN; SABIO-RK 7268; BRENDA BR48417
Gene names in square brackets are Swiss-Prot proteins with that EC number.

Pathway: vancomycin resistance I (MetaCyc pathway; reactions matched in BKMS-react)